MIBiG BGC0003093: Phomoxanthone A

Organism: Diaporthe sp. SYSU-MS4722 (NCBI taxon 2604179)
Biosynthetic class: PKS, Type I (ketide length 8)
Locus: PP544674.1, positions 1-34520. Evidence linking the locus to the compound: Heterologous expression [doi:10.1021/acs.orglett.2c01050]; Knock-out studies [doi:10.1021/acs.orglett.2c01050]
Annotation: completeness complete, quality high, entry retired (validation failed).

Compounds
- Phomoxanthone A: C38H38O16, 750.2160 Da; class Xanthone polyketide; SMILES C[C@@H]1CC(=O)C2=C(C3=C(C=CC(=C3O[C@@]2([C@@H]1OC(=O)C)COC(=O)C)C4=C5C(=C(C=C4)O)C(=C6C(=O)C[C@H]([C@H]([C@]6(O5)COC(=O)C)OC(=O)C)C)O)O)O; bioactivity: antiplasmodial at 0.11 µg/mL, antibacterial at 0.5 µg/mL, cytotoxic at 0.51 µg/mL; structure evidence: NMR [doi:10.1021/np010006h]; database ids npatlas:NPA012139

Annotated genes
- phoE (UPG58734.1): Nonreducing PKS
- phoF (UPG58735.1): Stand-alone thioesterase
- phoH (UPG58737.1): Decarboxylase
- phoG (UPG58736.1): Anthrone oxygenase
- phoK (UPG58740.1): Reductase
- phoC (UPG58732.1): Short-chain dehydrogenases/reductase
- phoD (UPG58733.1): Dehydratase
- phoJ (UPG58739.1): Dioxygenase
- phoL (UPG58741.1): Short-chain dehydrogenases/reductase
- phoM (UPG58742.1): Flavin-dependent monooxygenase
- phoN (UPG58743.1): Isomerase
- phoP (UPG58745.1): Short-chain dehydrogenases/reductase
- phoB (UPG58731.1): O-acetyltransferase
- phoO (UPG58744.1): Cytochrome P450

Enzyme order: phoE -> phoF -> phoH -> phoG -> phoK -> phoC -> phoD -> phoK -> phoJ -> phoL -> phoM -> phoN -> phoP -> phoB -> phoO => Phomoxanthone A (C[C@@H]1CC(=O)C2=C(C3=C(C=CC(=C3O[C@@]2([C@@H]1OC(=O)C)COC(=O)C)C4=C5C(=C(C=C4)O)C(=C6C(=O)C[C@H]([C@H]([C@]6(O5)COC(=O)C)OC(=O)C)C)O)O)O) [doi:10.1021/acs.orglett.2c01050]

References: doi:10.1021/acs.orglett.2c01050, doi:10.1021/np010006h